# PITPNM3
Organism: Homo sapiens
Protein name: Membrane-associated phosphatidylinositol transfer protein 3

Ligands in cell-cell communication lists:
- CCL18 (C-C motif chemokine 18): listed by ConnectomeDB2025, ICELLNET (via LIANA), ICELLNET v2, LIANA consensus, connectomeDB2020; Chemokine: CC; secreted ligand; PMID 22633458, 24218476, 21481794